Pathway figure: Coinfection of fungi with SARS-CoV-2 is a detrimental health risk for COVID-19 patients
Paper: Coinfection of fungi with SARS-CoV-2 is a detrimental health risk for COVID-19 patients. Nahida Baten, et al. Beni Suef Univ J Basic Appl Sci. 2022;11(1):64. PMC9066134, F1
Automatic matches of the figure's words to Homo sapiens gene names (unchecked): APC, ACE2, CD4

Caption: An overview of how fungi take the chances of the hampered immune system caused by SARS-CoV-2. Innate immune response in SARS-CoV-2 infection: SARS-CoV-2 enter the host cell through the attachment of viral spike (S) protein to ACE-2 (angiotensin-converting enzyme-2) receptor on the cell membrane (1). Then ssRNA virus is reassembled to the dsRNA viral genome (2). TLR-3 (Toll-like receptor-3) mutation stops the NF-κβ (nuclear factor kappa-light-chain-enhancer of activated B cells) pathway and prevents the release of cytokines and chemokines (3). Macrophage releases IL-6, IL-10, IL-12, IL-18, IL1-β, and TNF-α (4). Antigen-presenting cells (APC) present MHC II (major histocompatibility complex II) peptide complex on T cells (5, 6). Adaptive immune response in SARS-CoV-2 infection: TH1/CD8 + and TH2/CD4 + release IFN-γ, TNF-α, IL-10, and IL-17 (7, 8). TH2 releases antibodies followed by activating B-cell (9, 10). Antibodies activate NK (natural killer) cells to release cytokines and chemokines (11, 12). Innate immune response in fungal infection after SARS-CoV-2 infection: Fungal complement protein stops the release of IL-6 and TGF-β (13). Fungal pathogens activate neutrophils (14). Pathogen attaches by dectin-1 in dendritic cells, and destructed immune system fails to release cytokines (15, 16). Pathogen escapes and subsequently presents on APC (antigen-presenting cells) with the help of the MHC II peptide complex to activate T cells (17, 18). Adaptive immune response in fungal infection after SARS-CoV-2 infection: Impaired adaptive immune response having cytokines from the “cytokine storm” results in the blockage of the proliferation of T cell into TH1/CD8 + and TH2/CD4 + (19, 20)
